Physiological and multi-omics responses of Neoporphyra haitanensis to dehydration-rehydration cycles
Physiological and multi-omics responses of Neoporphyra haitanensis to dehydration-rehydration cycles. Zekai Wang, et al. BMC Plant Biol. 2022;22:168. PMC8978406, F6

Overview of important pathways in the dehydration-rehydration cycle of Neoporphyra haitanensis. The pathways were reconstructed based on KEGG pathways. A Ascorbate-glutathione antioxidant pathway. B Polyamine metabolism. The square and circular heatmaps showed the normalized intensities of proteins (n = 3) and metabolites (n = 8), respectively. The heatmap data of each protein or metabolite showed the regulation from the HD (hydration), 5% RWC, RH-1 h and RH-12 h groups (from left to right)
